RHEA:23268: guanidinoacetase

Enzyme classification: EC 3.5.3.2, guanidinoacetase
Equation: guanidinoacetate + H2O = urea + glycine
Left side:
- guanidinoacetate [guanidinoacetic acid zwitterion]: CHEBI:57742; formula C3H7N3O2, charge 0; SMILES NC(=[NH2+])NCC(=O)[O-]
- H2O [water]: CHEBI:15377; formula H2O, charge 0; SMILES O
Right side:
- urea: CHEBI:16199; formula CH4N2O, charge 0; SMILES NC(N)=O
- glycine [glycine zwitterion]: CHEBI:57305; formula C2H5NO2, charge 0; SMILES [NH3+]CC(=O)[O-]
Reaction SMILES (left to right): NC(=[NH2+])NCC(=O)[O-].[H]O[H]>>NC(N)=O.[NH3+]CC(=O)[O-]
Status: approved, chemically balanced.
Gene Ontology function: GO:0047970 guanidinoacetase activity
Cross-references: MetaCyc GUANIDINOACETASE-RXN; KEGG R00775
Comment: Published in: Yorifuji, T., Tamai, H. and Usami, H. Purification, crystallization and properties of Mn2+ dependent guanidoacetate amidinohydrolase from a Pseudomonas. Agric. Biol. Chem. 41 (1977) 959–966.

Literature: PMID:14791411
